Potential role of a melanocyte antigen within the complex psoriatic inflammatory pathway
Melanocytes in psoriasis: convicted culprit or bullied bystander?. James P. Strassner, et al. Pigment Cell Melanoma Res. 2016 May;29(3):261-263. PMC6549225, F1

The potential role of a melanocyte antigen within the complex psoriatic inflammatory pathway. T cells encounter the autoantigen ADAMTSL5 (yellow circle) in the skin, via melanocyte (MC) presentation on MHC I. TCR stimulation in the context of the psoriatic pro-inflammatory milieu may lead to enhanced IL-17 production by these cells; however, the functional significance of ADAMTSL5 specific T cells remains unknown. Higher IL-17 levels contribute to dysregulated KC proliferation and release of LL37, cytokines and chemokines (red arrows) that perpetuate the inflammatory response.

Automatic matches of the figure's words to Homo sapiens gene names (unchecked): CXCL5, CXCL6, CXCL11, CD8B, PF4, ADAMTSL5, CD8A, CXCL10, CXCL9, CXCL12, CXCL14, PPBP, CXCL13, CXCL1, IL23A, CAMP, CXCL8, IL17A, CXCL3, CXCL2
